Pralsetinib (USAN/INN)
KEGG drug D11712
Also called: Gavreto (TN)

Properties:
Formula: C27H32FN9O2
Exact mass: 533.2663
Mol weight: 533.60

Efficacy:
Antineoplastic, Tyrosine kinase inhibitor

Diseases:
Non-small cell lung cancer (RET fusion positive)
Medullary thyroid cancer (RET mutant)
Thyroid cancer (RET fusion positive)

Targets:
RET* [HSA_VAR:5979v1]

Pathways of the targets:
Pathways in cancer (hsa05200)
Non-small cell lung cancer (hsa05223)
Central carbon metabolism in cancer (hsa05230)

Networks:
Non-small cell lung cancer (nt06266)
Thyroid cancer (nt06274)

Class:
Antineoplastic
DG01918  Tyrosine kinase inhibitor

Classification:
Anatomical Therapeutic Chemical (ATC) classification > L ANTINEOPLASTIC AND IMMUNOMODULATING AGENTS > L01 ANTINEOPLASTIC AGENTS > L01E PROTEIN KINASE INHIBITORS > L01EX Other protein kinase inhibitors > L01EX23 Pralsetinib
USP drug classification > Antineoplastics > Molecular Target Inhibitors > Multitargeted Kinase Inhibitors, RET > Pralsetinib
Drug groups > Antineoplastic > DG01918  Tyrosine kinase inhibitor > DG03223  Pralsetinib
Target-based classification of drugs > Protein kinases > Receptor tyrosine kinases (RTK) > RET family > RET* [HSA_VAR:5979v1]
New drug approvals in the USA [br08319.html] > New molecular entities and new therapeutic biological products
New drug approvals in the USA, Europe and Japan [br08328.html] > Approval dates by FDA, EMA and PMDA
Pharmacogenomic biomarkers [br08341.html] > Somatic variations in targeted cancer therapies

Comment:
Treatment of RET-driven malignacies
ATC code: L01EX23
Chemical structure group: DG03223
Product (DG03223): D11712<US>

Cross-references:
CAS: 2097132-94-8
PubChem: 405226578
